MFGE8: pathway-derived functional interactions
Reactome functional interaction network. Organism: Homo sapiens.

MFGE8 acts on and is acted on by [activation, catalysis, same complex, shared input] FAM20C.
MFGE8 is acted on by [activation] FAM20A.
MFGE8 is functionally linked, without direction, to [same complex, shared input] ITGAV, ITGB3.